A lipid-related gene of Rattus norvegicus (LIPID MAPS Proteome Database).

This is LMP013246, acyl-CoA dehydrogenase family, member 10 (Rattus norvegicus).